Text mining of the figure suggests these Homo sapiens genes: CYBB, NCF4, NCF1, NCF2, RAC1, GRIN1, GRIN2A, GRIN2D, GRIN2B, GRIN2C, GRIN3A, GRIN3B

Caption: The proposed role of cav-1 in type-2 diabetic neuropathic pain. Cav-1 interacts with NOX2, and NOX2 produces ROS. The latter regulates the NR2B subunit phosphorylation.
Paper: Caveolin-1 in spinal cord modulates type-2 diabetic neuropathic pain through the Rac1/NOX2/NR2B signaling pathway. Jia-Li Chen, et al. Am J Transl Res. 2020;12(5):1714-1727. PMC7269978, F7
Pathway figure: Proposed role of cav-1 in type-2 diabetic neuropathic pain
